# photosystem II
EC 1.10.3.9
Class: Oxidoreductases > Acting on diphenols and related substances as donors > With oxygen as acceptor
Systematic name: H2O:plastoquinone reductase (light-dependent)

## Reaction
  2 H2O + 2 plastoquinone + 4 hnu = O2 + 2 plastoquinol

## Reactions in KEGG
  2 H2O + 2 Plastoquinone + 4 hn <=> Oxygen + 2 Plastoquinol (R09503)

## Substrates
  H2O; plastoquinone; hnu

## Products
  O2; plastoquinol

## Pathways
  Metabolic pathways (map01100)

## Comment
  Contains chlorophyll a, beta-carotene, pheophytin, plastoquinone, a Mn4Ca cluster, heme and non-heme iron. Four successive photoreactions, resulting in a storage of four positive charges, are required to oxidize two water molecules to one oxygen molecule.

## Orthologs
  photosystem II P680 reaction center D2 protein (psbD, K02706): Arabidopsis psbD
  photosystem II P680 reaction center D1 protein (psbA, K02703): Arabidopsis psbA

## History
  EC 1.10.3.9 created 2011

## References
  Knaff DB et al. The role of plastoquinone and beta-carotene in the primary reaction of plant photosystem II. Biochim Biophys Acta 459:402-11 (1977) PMID:849432
  Guskov A et al. Cyanobacterial photosystem II at 2.9-A resolution and the role of quinones, lipids, channels and chloride. Nat Struct Mol Biol 16:334-42 (2009) PMID:19219048
